EC 3.4.13.19, membrane dipeptidase (SABIO-RK enzyme)
Other names: renal dipeptidase; dehydropeptidase I (DPH I); dipeptidase (ambiguous); aminodipeptidase; dipeptide hydrolase (ambiguous); dipeptidyl hydrolase (ambiguous); nonspecific dipeptidase; glycosyl-phosphatidylinositol-anchored renal dipeptidase; MDP
Class: Hydrolases > Acting on peptide bonds (peptide hydrolases) > Dipeptidases

Reactions measured:
- H2O + L-Alanylglycine <-> Glycine + L-Alanine
- H2O + L-alpha-Aminobutyryl-glycine <-> Glycine + L-alpha-Aminobutyrate
- H2O + L-Cystinyl-bis-glycine <-> 2 Glycine + L-Cysteine